L-threonine biosynthesis in Burkholderia mallei (strain SAVP1)

Class: Amino-acid biosynthesis

Sub-pathway: L-threonine from L-aspartate
Step 4 of 5: Homoserine kinase, gene thrB (BMASAVP1_1486), UniProt A1UYM9, EC 2.7.1.39
  L-homoserine + ATP = O-phospho-L-homoserine + ADP + H(+) [RHEA:13985]
  Evidence for the pathway: by sequence model
